# SESN3
Organism: Homo sapiens
Identifier: P58005
Protein name: Sestrin-3

Regulation collected from pathway and interaction resources:
Signalling regulators without a cited paper, each activates SESN3: TP53 [Wang]
FOXO3 (Forkhead box protein O3) induces transcription of SESN3 [ExTRI, NTNU.Curated; PMID 23801966]
HSF1 (Heat shock factor protein 1) represses transcription of SESN3 [ExTRI, NTNU.Curated, TRRUST, DoRothEA confidence D; PMID 23388456]
hsa-miR-675b;hsa-miR-675* targets the mRNA of SESN3 [miRTarBase; PMID 34409922]
Binding partners, no direction known: TP53 [KEGG]; WDR24 [HINT, IntAct; PMID 25263562, 26449471]

Intercellular roles and location: intracellular